Organism: Homo sapiens
Source: miRTarBase
Content: experimentally tested microRNA to target interactions; genes are those of the organism named

Weak evidence from HITS-CLIP, PMID 19536157 (5):
FAM193A FTCD NUP93 TRMT5 VDR

Weak evidence from HITS-CLIP, PMID 23313552 (3):
- CYBRD1 (cytochrome b reductase 1)
- RNF144B (ring finger protein 144B)
- ZBTB7A (zinc finger and BTB domain containing 7A)

Weak evidence from HITS-CLIP, PMID 23824327 (9):
BMP7, C8orf17, CACUL1, CCNF, CRLF1, FAM167B, LRTOMT, NMNAT1, RASA4

Weak evidence from HITS-CLIP, PMID 28735896 (1):
MAN2B2

Weak evidence from PAR-CLIP, PMID 20371350 (2):
- HNRNPAB (heterogeneous nuclear ribonucleoprotein A/B)
- HOXC8 (homeobox C8)

Weak evidence from PAR-CLIP, PMID 21572407 (2):
MYO1C, PHF8

Weak evidence from PAR-CLIP, PMID 22012620 (4):
AR, COL18A1, MAP2K2, TRIM71

Weak evidence from PAR-CLIP, PMID 22100165 (1):
- NCEH1 (neutral cholesterol ester hydrolase 1)

Weak evidence from PAR-CLIP, PMID 22291592 (2):
ADAMTS14 DPY19L1

Weak evidence from PAR-CLIP, PMID 23446348 (22):
- RTL8A (retrotransposon Gag like 8A)
- NDUFA12 (NADH:ubiquinone oxidoreductase subunit A12)
- TCF23 (transcription factor 23)
- CAVIN1 (caveolae associated protein 1)
- RESF1 (retroelement silencing factor 1)
- BMP8B (bone morphogenetic protein 8b)
- KCNA7 (potassium voltage-gated channel subfamily A member 7)
- ISY1 (ISY1 spliceosome associated protein)
- FXYD5 (FXYD domain containing ion transport regulator 5)
- SOCS5 (suppressor of cytokine signaling 5)
- PPP1R9B (protein phosphatase 1 regulatory subunit 9B)
- SLC27A4 (solute carrier family 27 member 4)
- RPL4 (ribosomal protein L4)
- KIF18B (kinesin family member 18B)
- NR2F6 (nuclear receptor subfamily 2 group F member 6)
- NKAP (NFKB activating protein)
- ZNF321P (zinc finger protein 321, pseudogene)
- A1CF (APOBEC1 complementation factor)
- LEAP2 (liver enriched antimicrobial peptide 2)
- RBM28 (RNA binding motif protein 28)
- ZNF491 (zinc finger protein 491)
- DIS3L (DIS3 like exosome 3'-5' exoribonuclease)

Weak evidence from PAR-CLIP, PMID 23592263 (15):
- BMP2 (bone morphogenetic protein 2)
- CABP4 (calcium binding protein 4)
- CLSTN1 (calsyntenin 1)
- EFNA1 (ephrin A1)
- G3BP1 (G3BP stress granule assembly factor 1)
- IP6K1 (inositol hexakisphosphate kinase 1)
- KLHDC8A (kelch domain containing 8A)
- SEC22C (SEC22 homolog C, vesicle trafficking protein)
- SLC47A1 (solute carrier family 47 member 1)
- SPATA6 (spermatogenesis associated 6)
- TMEM43 (transmembrane protein 43)
- UBE4A (ubiquitination factor E4A)
- UCK1 (uridine-cytidine kinase 1)
- UNC5B (unc-5 netrin receptor B)
- UQCRH (ubiquinol-cytochrome c reductase hinge protein)

Weak evidence from PAR-CLIP, PMID 24398324 (3):
- NCOA3 (nuclear receptor coactivator 3)
- USH1G (USH1 protein network component sans)
- ZNF385A (zinc finger protein 385A)

Weak evidence from PAR-CLIP, PMID 26701625 (17):
CENPO, PKMYT1, FOXJ2, ANP32B, DDA1, JADE2, SCAMP4, MLLT1, PLEKHM1, NTSR1, DAB2IP, ESS2, ARL2, TOR2A, ZNF251, CHERP, TUBB4A

Weak evidence from PAR-CLIP, PMID 27292025 (4):
MYBL2, ADD1, GPRC5C, GDE1

microRNA: hsa-miR-7155-5p
